Exploring the mechanism of the Pd-catalyzed spirocyclization reaction: a combined DFT and experimental study †Electronic supplementary information (ESI) available: Additional potential energy profiles, additional experimental data, Cartesian coordinates and energies for all intermediates and transition states are given. See DOI: 10.1039/c7sc04709f
Exploring the mechanism of the Pd-catalyzed spirocyclization reaction: a combined DFT and experimental study †Electronic supplementary information (ESI) available: Additional potential energy profiles, additional experimental data, Cartesian coordinates and energies for all intermediates and transition states are given. See DOI: 10.1039/c7sc04709f . Ivan Franzoni, et al. Chem Sci. 2018 Feb 14;9(6):1496-1509. PMC5885594, F9

. Catalytic cycle for the computed most favourable pathway for the Pd-catalyzed spirocyclization reaction (L = Ph3P).
